Pathway: L-threonine biosynthesis
Organism: Mesorhizobium japonicum (strain LMG 29417 / CECT 9101 / MAFF 303099) (Mesorhizobium loti (strain MAFF 303099))

Class: Amino-acid biosynthesis

Sub-pathway: L-threonine from L-aspartate
Step 4 of 5: Homoserine kinase, gene thrB (mlr7503), UniProt Q985W2, EC 2.7.1.39
  L-homoserine + ATP = O-phospho-L-homoserine + ADP + H(+) [RHEA:13985]
  Evidence for the pathway: by sequence model
